Reaction: a 23S rRNA (MNXM14418) = 2 ssRNAs (MNXM733352)
Not balanced or not checked.
Compounds:
- a 23S rRNA (MNXM14418; metacycM:23S-rRNAs)
- ssRNAs (MNXM733352; seedM:cpd28540), C15H21O22P4*5, charge -4, SMILES [*]OP(=O)([O-])OC[C@H]1O[C@@H]([*])[C@H](O)[C@@H]1OP(=O)([O-])OC[C@H]1O[C@@H]([*])[C@H](O)[C@@H]1OP(=O)([O-])OC[C@H]1O[C@@H]([*])[C@H](O)[C@@H]1OP(=O)([O-])O[*]

The same reaction in each source database:
- ModelSEED: 23S-rRNAs = 2 ssRNAs

Names: RXN0-6526.c; RXN0-6526.p
EC numbers: 3.1.27.6 (Transferred entry: 4.6.1.21)
Source identifiers: ModelSEED rxn26423, ModelSEED rxn26424
MetaNetX MNXR177740
